 2,3-diketo-L-gulonate reductase (2,3-diketo-L-gulonate reductase, dlgD, UniProt P37672)

Organism: Escherichia coli K-12
EC: 1.1.1.130
Copies in the complex: 2

Reactions catalysed:
2,3-Diketo-L-gulonate + NADH + Hydrogen Ion => 3-Dehydro-L-gulonate + NAD
2-Keto-L-gluconate + NADPH + Hydrogen Ion => Gluconic acid + NADP

Function:
Involved in oxidoreductase activity, acting on the CH-OH group of donors, NAD or NADP as acceptor. Catalyzes the reduction of 2,3-diketo-L-gulonate in the presence of NADH, to form 3-keto-L-gulonate.